# 4alpha-methylcholesta-8-en-3beta-ol delta7-delta8-isomerase
KEGG reaction R04671

Equation:
4alpha-Methylcholesta-8-en-3beta-ol <=> Methostenol

Compounds:
- 4alpha-Methylcholesta-8-en-3beta-ol (C05110, C28H48O)
- Methostenol (C05111, C28H48O)

Substrate-product pairs:
- 4alpha-Methylcholesta-8-en-3beta-ol / Methostenol (RC00911)

Enzymes:
- cholestenol Delta-isomerase (EC 5.3.3.5)
